Organism: Homo sapiens

Regulation collected from pathway and interaction resources:
1. AR (Androgen receptor) regulates transcription of [this gene product] [HTRIdb; PMID 20610535]
2. E2F4 (Transcription factor E2F4) regulates transcription of [this gene product] [HTRIdb; PMID 17531812]
3. FOXP3 (Forkhead box protein P3) regulates transcription of [this gene product] [HTRIdb; PMID 20554955]
4. Binding partners, no direction known: EMD [HINT, HuRI, IntAct; PMID 25910212, 25416956, 32296183]; FATE1 [HuRI, IntAct; PMID 25416956, 32296183]; KASH5 [HuRI, IntAct; PMID 25416956, 32296183]; MOB4 [HINT, IntAct, SPIKE; PMID 18782753, 33961781]; NDEL1 [HuRI, IntAct; PMID 25416956, 32296183]; SIKE1 [HINT, IntAct, SPIKE; PMID 18782753, 33961781]; SP100 [HuRI, IntAct; PMID 25416956, 31515488]; STRIP1 [HINT, IntAct, SPIKE; PMID 18782753, 33961781]; STRN [HINT, IntAct; PMID 18782753, 33961781]; STRN3 [HINT, IntAct, SPIKE; PMID 18782753, 33961781]; TRAF3 [HINT, HPRD; PMID 14572659, 32366851]

Intercellular roles and location: intracellular, plasma membrane, transmembrane, transmembrane predicted

Target: TRAF3IP3
Identifier: Q9Y228
Protein name: TRAF3-interacting JNK-activating modulator